# Thioredoxin (Trx) system proteins
Class: enzyme

Members:
1. thioredoxin reductase 1: TXNRD1 (thioredoxin reductase 1)